# PTEN mutation
KEGG variant 5728v3, Homo sapiens
Type: Loss of function
Gene: PTEN  phosphatase and tensin homolog

Variations
* mutations; OmimVar: 601728

Networks
* PI3K signaling (nt06530)

Diseases
* Cowden syndrome (H01222)
* Macrocephaly/autism syndrome (H02723)

References
* Keppler-Noreuil KM et al. Somatic overgrowth disorders of the PI3K/AKT/mTOR pathway & therapeutic strategies. Am J Med Genet C Semin Med Genet 172:402-421 (2016) PMID:27860216
* Butler MG et al. Subset of individuals with autism spectrum disorders and extreme macrocephaly associated with germline PTEN tumour suppressor gene mutations. J Med Genet 42:318-21 (2005) PMID:15805158
